Organism: Homo sapiens

Regulation collected from pathway and interaction resources:
- TCTN1 (Tectonic-1) acts on [this gene product] [Cellinker; PMID 21725307]

Intercellular roles and location: adhesion, cell adhesion, cell surface, intracellular, plasma membrane, plasma membrane transmembrane, transmembrane

Target: TCTN3
Identifier: Q6NUS6
Protein name: Tectonic-3